Organism: Homo sapiens
Source: OmniPath curated transcription factor targets

Targets, with the resources that list them (397):
- AAMP (angio associated migratory cell protein): ENCODE-proximal
- ABCF2: ENCODE-proximal
- ACTR1A: ENCODE-proximal
- AHCYL2: ENCODE-proximal
- AHSA1 (activator of HSP90 ATPase activity 1): ENCODE-proximal
- AIF1L (allograft inflammatory factor 1 like): ENCODE-proximal
- AIRIM: ENCODE-proximal
- AKIRIN2: ENCODE-proximal
- ANKRD30BL (ankyrin repeat domain 30B like): ENCODE-proximal
- AP2M1: ENCODE-proximal
- AP2S1: ENCODE-proximal
- APBA3: ARACNe-GTEx, DoRothEA, ENCODE-proximal, ReMap
- APLF: ENCODE-proximal
- ARV1: ENCODE-proximal
- ASIC3: ENCODE-proximal
- ASXL1: ENCODE-proximal
- ATG4C: DoRothEA, ENCODE-proximal, ReMap
- ATP5F1D: DoRothEA, ENCODE-proximal, ReMap
- AURKAIP1: ENCODE-proximal
- BANP: ENCODE-proximal
- BCAS4: ENCODE-distal
- BCR: ENCODE-proximal
- BOD1: ENCODE-proximal
- BOLA1: ARACNe-GTEx, DoRothEA, ENCODE-proximal, ReMap
- BRCA1: DoRothEA, ENCODE-distal, ReMap
- BTRC: ENCODE-proximal
- BUB1B (BUB1 mitotic checkpoint serine/threonine kinase B): ENCODE-proximal
- BUB3: ENCODE-proximal
- C19orf44: ENCODE-proximal
- C19orf53: ENCODE-proximal
- C1orf159: DoRothEA, ENCODE-proximal, ReMap
- CALCOCO1: ENCODE-proximal
- CALR3: ENCODE-proximal
- CAPN15: DoRothEA, ENCODE-proximal, ReMap
- CAPS: ENCODE-distal
- CARD8: DoRothEA, ENCODE-distal, ReMap
- CCDC116: ENCODE-proximal
- CCDC124: ENCODE-proximal
- CCDC146: ENCODE-proximal
- CCDC150: ENCODE-proximal
- CCDC163: ENCODE-proximal
- CCDC174: ENCODE-proximal
- CCDC191: ENCODE-proximal
- CCDC90B: DoRothEA, ENCODE-proximal, ReMap
- CCP110 (centriolar coiled-coil protein 110): ENCODE-proximal
- CDC45: ENCODE-proximal
- CDCA3: ENCODE-proximal
- CDCA8: ENCODE-proximal
- CDK5: ENCODE-proximal
- CEACAM1: ENCODE-distal
- CEP170: DoRothEA, ENCODE-proximal, ReMap
- CEP290: ENCODE-proximal
- CFAP95: ENCODE-proximal
- CFL1: DoRothEA, ENCODE-proximal, ReMap
- CHCHD4: ENCODE-proximal
- CHMP4B: ENCODE-proximal
- CIAO1: ENCODE-proximal
- CIAO2A: ENCODE-proximal
- CLEC16A: ENCODE-proximal
- CLP1: ENCODE-proximal
- CLPB: ENCODE-proximal
- CNIH4: ENCODE-proximal
- CNPY2 (canopy FGF signaling regulator 2): ENCODE-proximal
- COPE: ENCODE-proximal
- COX7C: ENCODE-proximal
- CRTC2: ENCODE-proximal
- CRYZL1: ENCODE-distal
- CSF2: ENCODE-distal
- CSNK2B (casein kinase 2 beta): DoRothEA, ENCODE-proximal, ReMap
- CTDP1: ENCODE-proximal
- CTU1: ENCODE-proximal
- CWC22: ENCODE-proximal
- CYB561D2: ENCODE-proximal
- DCAKD: DoRothEA, ENCODE-proximal, ReMap
- DDX23 (DEAD-box helicase 23): ENCODE-proximal
- DDX49: DoRothEA, ENCODE-proximal, ReMap
- DESI2: ENCODE-proximal
- DFFA: ENCODE-proximal
- DNAJC17: ENCODE-proximal
- DNM1: DoRothEA, ENCODE-proximal, ReMap
- DPM3: ENCODE-proximal
- DSTYK: ENCODE-proximal
- DYNC1H1: ENCODE-distal
- DYNC1I2: DoRothEA, ENCODE-proximal, ReMap
- DYNC2LI1 (dynein cytoplasmic 2 light intermediate chain 1): ENCODE-proximal
- EIF2B4: ENCODE-proximal
- EIF2S2: DoRothEA, ENCODE-proximal, ReMap
- ELOC: ENCODE-proximal
- EMSY: ENCODE-proximal
- ENO3 (enolase 3): DoRothEA, ENCODE-distal, ReMap
- ENY2: ENCODE-proximal
- ERP44: ENCODE-proximal
- ESS2: ENCODE-proximal
- ETFB: ENCODE-distal
- FAM168A (family with sequence similarity 168 member A): ARACNe-GTEx, DoRothEA, ENCODE-proximal, ReMap
- FAM185A: ENCODE-proximal
- FAM53C: ENCODE-proximal
- FASTKD1: ENCODE-proximal
- FBXL19: DoRothEA, ENCODE-proximal, ReMap
- FBXL19-AS1 (FBXL19 antisense RNA 1): ENCODE-proximal
- FBXO46: ENCODE-proximal
- FBXO48: ENCODE-proximal
- FBXW11: ENCODE-proximal
- FEM1A: ENCODE-proximal
- FTO: ENCODE-proximal
- GALM: ENCODE-proximal
- GATB: ENCODE-proximal
- GMPR2: ENCODE-proximal
- GPKOW: ENCODE-proximal
- GPR108: DoRothEA, ENCODE-proximal, ReMap
- GRHL3: ENCODE-distal
- GRK4: ENCODE-proximal
- GSDMA: ENCODE-distal
- GSK3A: ENCODE-proximal
- GSPT1: ENCODE-proximal
- GTF2H4: ENCODE-proximal
- GTPBP2: ENCODE-proximal
- GYS1: DoRothEA, ENCODE-distal, ReMap
- H3-3B: DoRothEA, ENCODE-proximal, ReMap
- HCFC1R1: ENCODE-proximal
- HIGD2A: DoRothEA, ENCODE-proximal, ReMap
- HIKESHI: ENCODE-proximal
- HIRA: ENCODE-proximal
- HMBOX1 (homeobox containing 1): DoRothEA, ENCODE-proximal, ReMap
- HSD11B1L: ENCODE-proximal
- HSPA13: ENCODE-proximal
- IFRD1: DoRothEA, ENCODE-proximal, ReMap
- IFRD2: ENCODE-proximal
- IFT20: ENCODE-proximal
- IFT46: ENCODE-proximal
- IFTAP: ENCODE-proximal
- ING3: ENCODE-proximal
- ING4: ENCODE-proximal
- INO80B: ENCODE-proximal
- INTS9 (integrator complex subunit 9): ENCODE-proximal
- INVS: ENCODE-proximal
- IRAG1 (inositol 1,4,5-triphosphate receptor associated 1): ENCODE-distal
- IRF2: ENCODE-distal
- IZUMO1: DoRothEA, ENCODE-proximal, ReMap
- JOSD2: ENCODE-proximal
- KBTBD6 (kelch repeat and BTB domain containing 6): ENCODE-proximal
- KBTBD7: ENCODE-proximal
- KLHL28: ENCODE-proximal
- KMT2B (lysine methyltransferase 2B): DoRothEA, ENCODE-proximal, ReMap
- KMT2D: DoRothEA, ENCODE-proximal, ReMap
- KRT13: ENCODE-distal
- KRT14: ENCODE-distal
- KRT15: ENCODE-distal
- KRT31: ENCODE-distal
- LAMTOR2: ENCODE-proximal
- LARS1: ENCODE-proximal
- LETM1: ENCODE-proximal
- LILRB1: ENCODE-distal
- LIN37 (lin-37 DREAM MuvB core complex component): ENCODE-proximal
- LRRC41: DoRothEA, ENCODE-proximal, ReMap
- LTA4H: ENCODE-proximal
- LUC7L: ENCODE-proximal
- LYSMD1: ENCODE-proximal
- LZTR1: ENCODE-proximal
- MACC1: ENCODE-proximal
- MAD2L1BP: DoRothEA, ENCODE-proximal, ReMap
- MAMSTR: ARACNe-GTEx, DoRothEA, ENCODE-proximal, ReMap
- MASP2: ENCODE-proximal
- MAU2: ENCODE-proximal
- MAX: ENCODE-proximal
- MDH1: ENCODE-proximal
- MED11: ENCODE-proximal
- MED15: ENCODE-proximal
- MED27 (mediator complex subunit 27): ENCODE-proximal
- MEF2C: ENCODE-distal
- MGRN1: ARACNe-GTEx, DoRothEA, ENCODE-proximal, ReMap
- MICOS13: ENCODE-proximal
- MMACHC: DoRothEA, ENCODE-proximal, ReMap
- MRPL24: ENCODE-proximal
- MRPL40: DoRothEA, ENCODE-proximal, ReMap
- MRPL50 (mitochondrial ribosomal protein L50): ENCODE-proximal
- MTRF1 (mitochondrial translation release factor 1): DoRothEA, ENCODE-proximal, ReMap
- MTRNR2L8: ENCODE-proximal
- MXI1: DoRothEA, ENCODE-proximal, ReMap
- NCLN: ENCODE-proximal
- NDC1: ENCODE-proximal
- NEDD8: ENCODE-proximal
- NFKBIB (NFKB inhibitor beta): ENCODE-proximal
- NFKBIL1: ENCODE-proximal
- NFXL1: ENCODE-proximal
- NLE1: ENCODE-proximal
- NME1: ENCODE-distal
- NMT1: DoRothEA, ENCODE-proximal, ReMap
- NOP14: ENCODE-proximal
- NOP16: DoRothEA, ENCODE-proximal, ReMap
- NOP53: DoRothEA, ENCODE-proximal, ReMap
- NOS3: ENCODE-proximal
- NOSIP: DoRothEA, ENCODE-proximal, ReMap
- NPRL2: ENCODE-proximal
- NR6A1: ENCODE-proximal
- NTAN1: ENCODE-proximal
- NTHL1 (nth like DNA glycosylase 1): DoRothEA, ENCODE-proximal, ReMap
- NUDCD1: ENCODE-proximal
- NUDT13: ENCODE-proximal
- NUP214: ENCODE-proximal
- NUTF2: ENCODE-proximal
- ORMDL3: ENCODE-proximal
- P2RY2: ENCODE-distal
- PAFAH2: ENCODE-proximal
- PANK3: ENCODE-proximal
- PANK4: ENCODE-proximal
- PDCD10: ENCODE-proximal
- PDE4DIP: ENCODE-proximal
- PDE6D: DoRothEA, ENCODE-proximal, ReMap
- PEMT: ENCODE-proximal
- PFDN6: ENCODE-proximal
- PHB1: ENCODE-proximal
- PHF12: ENCODE-proximal
- PHF13: ENCODE-proximal
- PHF23: DoRothEA, ENCODE-proximal, ReMap
- PI4KA: ENCODE-proximal
- PMF1: ENCODE-proximal
- PNKD: DoRothEA, ENCODE-proximal, ReMap
- PNPLA6: DoRothEA, ENCODE-proximal, ReMap
- POLR1G: DoRothEA, ENCODE-proximal, ReMap
- PPCDC: ENCODE-proximal
- PPIL2: ENCODE-proximal
- PPP1R12B: ENCODE-proximal
- PPP1R12C: DoRothEA, ENCODE-proximal, ReMap
- PPP1R13L: DoRothEA, ENCODE-proximal, ReMap
- PPP6C: ENCODE-proximal
- PPRC1: DoRothEA, ENCODE-proximal, ReMap
- PRAME: ENCODE-proximal
- PRCC: DoRothEA, ENCODE-proximal, ReMap
- PRKCI: ENCODE-proximal
- PRPF31: DoRothEA, ENCODE-proximal, ReMap
- PSENEN: ENCODE-proximal
- PSMD11 (proteasome 26S subunit, non-ATPase 11): ENCODE-proximal
- PTDSS2: DoRothEA, ENCODE-proximal, ReMap
- QTRT2: ENCODE-proximal
- RAB29: ENCODE-proximal
- RAB30 (RAB30, member RAS oncogene family): ENCODE-proximal
- RAB36: ENCODE-proximal
- RABAC1: DoRothEA, ENCODE-proximal, ReMap
- RAD51B: ENCODE-proximal
- RALBP1: ENCODE-proximal
- RANBP10: ENCODE-proximal
- RANGAP1: ENCODE-proximal
- RASIP1: DoRothEA, ENCODE-proximal, ReMap
- RPGRIP1L: ENCODE-proximal
- RPIA: ENCODE-proximal
- RPL13A: DoRothEA, ENCODE-distal, ReMap
- RPL18A: ENCODE-proximal
- RPL23A: ENCODE-proximal
- RPS6KB2: ENCODE-proximal
- RSBN1: ENCODE-proximal
- RSPH1: ENCODE-distal
- RSPH14: ENCODE-proximal
- RUNX3: ENCODE-distal
- SBF2: ENCODE-distal
- SCAF1: ENCODE-proximal
- SCIMP: ENCODE-distal
- SCNM1: ENCODE-proximal
- SDCCAG8: DoRothEA, ENCODE-proximal, ReMap
- SDF2L1: ENCODE-proximal
- SEC11C: ENCODE-proximal
- SEL1L: ENCODE-proximal
- SEMA7A: ENCODE-distal
- SERPINB13: ENCODE-distal
- SERPINB2: ENCODE-distal
- SERPINB3: ENCODE-distal
- SERPINB5: ENCODE-distal
- SERPINB7: ENCODE-distal
- SETMAR: ENCODE-proximal
- SIPA1L3: DoRothEA, ENCODE-proximal, ReMap
- SIRT2: ENCODE-proximal
- SIRT4: ENCODE-proximal
- SLC25A19: DoRothEA, ENCODE-proximal, ReMap
- SLC27A4: ENCODE-proximal
- SLC35B4: ENCODE-proximal
- SLC35E2A: DoRothEA, ENCODE-proximal, ReMap
- SLC4A2: ARACNe-GTEx, DoRothEA, ENCODE-proximal, ReMap
- SLX4IP: ENCODE-proximal
- SMARCAL1: DoRothEA, ENCODE-proximal, ReMap
- SMPD3: ENCODE-proximal
- SMUG1: ENCODE-proximal
- SNAP29: ENCODE-proximal
- SNAPC3: ENCODE-proximal
- SNX16: ENCODE-proximal
- SNX17: ENCODE-proximal
- SNX27: ENCODE-proximal
- ST3GAL2: ENCODE-proximal
- STAT5A: ENCODE-distal
- STAU1: ENCODE-proximal
- STK25: ENCODE-proximal
- STRADB: ENCODE-proximal
- SUGP1: ENCODE-proximal
- SULT2A1: ENCODE-distal
- SWT1: ENCODE-proximal
- SYMPK: DoRothEA, ENCODE-proximal, ReMap
- TBC1D17: ARACNe-GTEx, DoRothEA, ENCODE-proximal, ReMap
- TBX5: ENCODE-distal
- TBX6: ENCODE-proximal
- TCEANC2: ENCODE-proximal
- TESK2: ENCODE-proximal
- TFF1: ENCODE-distal
- TFPT: ENCODE-proximal
- THAP11: ARACNe-GTEx, DoRothEA, ENCODE-proximal, ReMap
- THRAP3: ENCODE-proximal
- TIMM21: ENCODE-proximal
- TLR1: ENCODE-distal
- TLR10: ENCODE-distal
- TLR6 (toll like receptor 6): ENCODE-distal
- TM9SF4: ENCODE-proximal
- TMEM101: ENCODE-proximal
- TMEM102: ENCODE-proximal
- TMEM109: ENCODE-proximal
- TMEM11: DoRothEA, ENCODE-proximal, ReMap
- TMEM115: ENCODE-proximal
- TMEM127: ENCODE-proximal
- TMEM160: ENCODE-proximal
- TMEM208: ENCODE-proximal
- TMEM245: ENCODE-proximal
- TMEM43: ENCODE-proximal
- TMEM59: ENCODE-proximal
- TMTC3 (transmembrane O-mannosyltransferase targeting cadherins 3): ENCODE-proximal
- TNFAIP1: ENCODE-proximal
- TOGARAM1: ENCODE-proximal
- TOP3B: ENCODE-proximal
- TOR1AIP1: ENCODE-proximal
- TOR1AIP2: ENCODE-proximal
- TP53AIP1: ENCODE-distal
- TPGS1: DoRothEA, ENCODE-proximal, ReMap
- TRAF7: ENCODE-proximal
- TRAK2: ENCODE-proximal
- TRAPPC3: DoRothEA, ENCODE-proximal, ReMap
- TRMT1L: ENCODE-proximal
- TSC2: ENCODE-proximal
- TSNAXIP1 (translin associated factor X interacting protein 1): ENCODE-proximal
- TTC13: ENCODE-proximal
- TTC33: ENCODE-proximal
- TXNDC9: ENCODE-proximal
- U2AF1L4: ENCODE-proximal
- UBA1: ENCODE-proximal
- UBAC1: DoRothEA, ENCODE-proximal, ReMap
- UBR2: ENCODE-proximal
- UCKL1: DoRothEA, ENCODE-proximal, ReMap
- UFD1: ENCODE-proximal
- UFSP2: ENCODE-proximal
- UNC45B: ENCODE-proximal
- UNK: ENCODE-proximal
- UQCR10: ENCODE-proximal
- UQCRH: ENCODE-proximal
- USP48: DoRothEA, ENCODE-proximal, ReMap
- USP5: ENCODE-proximal
- VCPIP1: ENCODE-proximal
- VEZT: ENCODE-proximal
- VIPAS39: ENCODE-proximal
- VPS50: ENCODE-proximal
- VPS51: ENCODE-proximal
- WBP2: ENCODE-proximal
- WDPCP: ENCODE-proximal
- WDR46 (WD repeat domain 46): ENCODE-proximal
- WNK1: DoRothEA, ENCODE-proximal, ReMap
- WRAP53: DoRothEA, ENCODE-proximal, ReMap
- YDJC (YdjC chitooligosaccharide deacetylase homolog): ENCODE-proximal
- ZC3H11A: ENCODE-proximal
- ZCCHC7: ENCODE-distal
- ZCCHC8: DoRothEA, ENCODE-proximal, ReMap
- ZFYVE1: ENCODE-proximal
- ZFYVE28: ENCODE-proximal
- ZMAT5: ENCODE-proximal
- ZNF112: ENCODE-proximal
- ZNF133: ENCODE-proximal
- ZNF140: ENCODE-proximal
- ZNF155: ENCODE-proximal
- ZNF169: ENCODE-proximal
- ZNF189: ENCODE-proximal
- ZNF223: ENCODE-proximal
- ZNF224: ENCODE-proximal
- ZNF225: ENCODE-proximal
- ZNF226: ENCODE-proximal
- ZNF227: DoRothEA, ENCODE-proximal, ReMap
- ZNF230: ENCODE-proximal
- ZNF235: ENCODE-proximal
- ZNF331: DoRothEA, ENCODE-proximal, ReMap
- ZNF337: ENCODE-proximal
- ZNF343: ENCODE-proximal
- ZNF354A: ENCODE-proximal
- ZNF354B: ENCODE-proximal
- ZNF37A: ENCODE-proximal
- ZNF420: ENCODE-proximal
- ZNF436: DoRothEA, ENCODE-proximal, ReMap
- ZNF436-AS1: ENCODE-proximal
- ZNF444: ENCODE-proximal
- ZNF565: ENCODE-proximal
- ZNF569: DoRothEA, ENCODE-proximal, ReMap
- ZNF605: ENCODE-proximal
- ZNF689: ENCODE-proximal
- ZNF74: ENCODE-proximal
- ZNF749: ENCODE-proximal
- ZSCAN22: DoRothEA, ENCODE-proximal, ReMap

Transcription factor: SIX5 (SIX homeobox 5)
